Organism: Homo sapiens

Complexes listed under this subunit:
- PRKAR1A, [this subunit] [KEGG-MEDICUS]
- [this subunit], PRKACG, PRKACB [KEGG-MEDICUS]
- AKAP250-PKA-PDE4D complex: [this subunit], AKAP12, PDE4D [CORUM; PMID 16642035]
- [this subunit] x2 [PDB; PDB:5izj, PDB:3agl, PDB:8x5l, PDB:7y1g, PDB:4ae6, PDB:4ae9]
- PRKAC-AKAP5-ADRB1 complex: ADRB1, [this subunit], PRKACG, PRKACB, AKAP5 [Compleat; PMID 16940053]
- AKAP250-PKA-PDE4D complex: [this subunit], PRKACG, PRKACB, AKAP12, PDE4D [Compleat; PMID 16642035]
- [this subunit] x2, PKIA x2 [PDB; PDB:3mvj, PDB:3p0m, PDB:5bx6, PDB:5n23, PDB:4uja, PDB:8fe2, PDB:4uj9, PDB:3oog]
- cAMP-dependent protein kinase: PRKAR1A, PRKAR2A, [this subunit], PRKACG, PRKACB, PRKAR1B, PRKAR2B, PRKX [Compleat; PMID 3036373]
- HT_DM_Cluster117: PRKAR1A, PRKAR2A, [this subunit], PRKACG, PRKACB, PRKAR1B, PRKAR2B, KIF7, KIF27, STK36 [Compleat; PMID 22036573]
- cAMP-dependent protein kinase complex: PRKAB2, RAPGEF3, PRKAR1A, PRKAR2A, [this subunit], PRKACB, PRKAR1B, PRKAR2B, AKAP4, RAPGEF4 [Compleat; PMID 2843813, 1708242, 9822690, 12420224]

Subunit: PRKACA